SHPRH: pathway-derived functional interactions
Reactome functional interaction network. Organism: Homo sapiens.

- SHPRH acts on and is acted on by [catalysis, same complex, shared input] RPS27A, UBA52, UBB, UBC, UBE2N, UBE2V2.
- SHPRH is functionally linked, without direction, to [same complex, shared input] PCNA, RAD18, UBE2B.